Pathway figure: Searching for DNA Damage: Insights From Single Molecule Analysis
Paper: Searching for DNA Damage: Insights From Single Molecule Analysis. Matthew A. Schaich, et al. Front Mol Biosci. 2021;8:772877. PMC8602339, F1
Candidate Homo sapiens genes, from OCR of the figure and alias matching: XPA, ERCC1, XPC, RAD23B, POLL, POLI

Caption: NER pathways in mammals and prokaryotes. (A) The mammalian NER pathway. Damage is recognized by UV-DDB and XPC-Rad23b (blue) in global-genome NER (GG-NER). Stalling of RNA polymerase (blue) initiates transcription-coupled NER (TC-NER). Then, damage verification is performed by TFIIH, XPA, RPA, ERCC1, XPB, and XPD (gold). XPF incises on the 5′ side of the damage and XPG incises on the 3′ side following DNA synthesis (both shown in green). Lastly, the repair is performed by DNA polymerase δ/ε/κ and sealed by ligase (red). (B) Prokaryotic NER is performed by UvrA, UvrB, UvrC, UvrD, Pol I, and ligase. As in mammalian NER, RNA polymerase stalling initiates TC-NER, but GG-NER is initiated by UvrA2-UvrB2. For simplicity, CSA, CSB, CSA, XAB2, and HMGN1 are not shown in mammalian TC-NER, and Mfd not shown in bacterial TC-NER. A 24–32 nucleotide region (A) and 12–13 nucleotide region (B) is replaced in each pathway (not to scale). To show functional overlap across the pathways, proteins are color-coded with damage detection in blue, verification in gold, incision in green, and repair in red.
